MNXR121397: hercynylcysteine S-oxide lyase

Reaction: S-(hercyn-2-yl)-L-cysteine S-oxide (MNXM1100503) + H2O (WATER) = 2-sulfenohercynine (MNXM1100614) + pyruvate (MNXM23) + NH4(+) (MNXM729302)
Mass and charge balanced.
EC numbers: 4.4.1.36 (hercynylcysteine S-oxide lyase)

The same reaction in each source database:
- KEGG R11864: S-(Hercyn-2-yl)-L-cysteine S-oxide + H2O <=> 2-(Hydroxysulfanyl)hercynine + Pyruvate + Ammonia
- MetaCyc RXN-18088: S-(hercyn-2-yl)-L-cysteine S-oxide + H2O => 2-(hydroxysulfanyl)hercynine + pyruvate + ammonium
- Rhea 52780: S-(hercyn-2-yl)-L-cysteine S-oxide + H2O = 2-sulfenohercynine + pyruvate + NH4(+)
- ModelSEED rxn45907: H2O + S-(hercyn-2-yl)-L-cysteine S-oxide = NH3 + Pyruvate + 2-(hydroxysulfanyl)hercynine
